Target: SCGB1C1
Organism: Homo sapiens
Identifier: Q8TD33
Protein name: Secretoglobin family 1C member 1

Regulation collected from pathway and interaction resources:
E2F4 (Transcription factor E2F4) regulates transcription of SCGB1C1 [HTRIdb; PMID 17531812]

Intercellular roles and location: ecm, ligand regulator, secreted